IPA identified “LXR/RXR activation” as the canonical pathway in the ESPs of TC-1 cells with the highest predicted potential/significance affected by the treatment with caerin 1.9, predicted based on label-free quantitation
Comparative Proteomic Study of the Antiproliferative Activity of Frog Host-Defence Peptide Caerin 1.9 and Its Additive Effect with Caerin 1.1 on TC-1 Cells Transformed with HPV16 E6 and E7. Guoying Ni, et al. Biomed Res Int. 2018;2018:7382351. PMC5971270, F5

IPA identified “LXR/RXR activation” as the canonical pathway in the ESPs of TC-1 cells with the highest predicted potential/significance affected by the treatment with caerin 1.9, predicted based on label-free quantitation. The up/downregulations of proteins induced by caerin 1.9 are indicated by nodes with a range of red and green intensities. The activation or inhibition of certain signalling was shown in orange or blue, respectively. Lines connecting the proteins represent known interactions, and arrows indicate the directions of up/downstream regulations.

Possible Homo sapiens genes, matched automatically to the figure's text: APOA1, LY96, CD36, IRF3, LPL, ABCG4, APOA5, IL16, CAT
